Caption: Schematic diagram of the has operon and the function of each gene product in the biosynthetic pathway for synthesis of hyaluronic acid in S. pyogenes.
Paper: Capsular polysaccharide of group A Streptococcus. Michael R. Wessels. Microbiol Spectr. 2019 Jan;7(1):10.1128/microbiolspec.GPP3-0050-2018. PMC6342470, F1
Pathway figure: Schematic diagram of the has operon and the function of each gene product in the biosynthetic pathway for synthesis of hyaluronic acid in S
